MNXR173421: R06109

Reaction: beta-D-glucose + beta-cellopentaose = beta-D-cellohexaose + H2O
Mass and charge balanced.
Compounds:
- beta-D-glucose (MNXM1364060; chebi:15903), C6H12O6, charge 0, SMILES OC[C@H]1O[C@@H](O)[C@H](O)[C@@H](O)[C@@H]1O
- beta-cellopentaose (MNXM736140; chebi:49536), C30H52O26, charge 0, SMILES OC[C@H]1O[C@@H](O[C@H]2[C@H](O)[C@@H](O)[C@H](O[C@H]3[C@H](O)[C@@H](O)[C@H](O[C@H]4[C@H](O)[C@@H](O)[C@H](O[C@H]5[C@H](O)[C@@H](O)[C@H](O)O[C@@H]5CO)O[C@@H]4CO)O[C@@H]3CO)O[C@@H]2CO)[C@H](O)[C@@H](O)[C@@H]1O
- beta-D-cellohexaose (MNXM736496; chebi:49533), C36H62O31, charge 0, SMILES OC[C@H]1O[C@@H](O[C@H]2[C@H](O)[C@@H](O)[C@H](O[C@H]3[C@H](O)[C@@H](O)[C@H](O[C@H]4[C@H](O)[C@@H](O)[C@H](O[C@H]5[C@H](O)[C@@H](O)[C@H](O[C@H]6[C@H](O)[C@@H](O)[C@H](O)O[C@@H]6CO)O[C@@H]5CO)O[C@@H]4CO)O[C@@H]3CO)O[C@@H]2CO)[C@H](O)[C@@H](O)[C@@H]1O
- H2O (WATER; mnx:WATER), H2O, charge 0, SMILES [H]O[H]
EC numbers: 3.2.1.74 (glucan 1,4-beta-glucosidase)

The same reaction in each source database:
- ModelSEED rxn15522 (R06109; 1,4-beta-D-Glucan glucohydrolase): H2O + Cellohexaose = beta-D-Glucose + Cellopentaose
